Automatic matches of the figure's words to Homo sapiens gene names (unchecked): SULT1A3, DNAJC22, DYNLL1, ARL14, ARRB1, TRIT1, GPSM2, XIRP1

Caption: Molecular Mechanisms of Auxin and Cytokinin Interaction in the Regulation of Plant Meristem Development.(A) In CZ of shoot meristem, ARR7 and ARR15 act as integrative factors in auxin and cytokinin signaling pathways. Auxin represses the expression of ARR7 and ARR15 while cytokinin promotes their expression through a STM-dependent pathway. Both of them regulate the expression of WUS in a negative feedback loop, critical for stem-cell formation. During the formation of lateral organ primordia, a high level of auxin transported from CZ blocks the biosynthesis of cytokinin by suppressing KNOXI function in PZ. CZ, central zone; PZ, peripheral zone; P0/P1, organ primordia.(B) Auxin is transported from the shoot apex to repress cytokinin biosynthesis, leading to the inhibition of axillary bud growth.(C) In the root meristem, auxin promotes the expression of PINs through the degradation of SHY2 proteins, resulting in the maintenance of an auxin gradients and cell division. In contrast, cytokinin impedes the expression of PINs by stimulating the expression of SHY2, leading to auxin redistribution and cell differentiation. Auxin also plays an important role in the differentiation of root DSC by mediating the expression of WOX5 and PLT. PM, proximal meristem; EDZ, elongation differentiation zone; TZ, transition zone; DSC, distal stem cell.(D) In certain xylempole pericycle cells, the transport and perception of auxin trigger an asymmetric cell division critical for the LR initiation and LRP patterning. By contrast, cytokinin negatively regulates the LR initiation and LRP patterning by inhibiting the expression of PINs and the auxin distribution gradients. LR, lateral roots; LRP, lateral root primordia.
Paper: Auxin–Cytokinin Interaction Regulates Meristem Development. Ying-Hua Su, et al. Mol Plant. 2011 Jul;4(4):616-625. PMC3146736, F2
Pathway figure: Molecular Mechanisms of Auxin and Cytokinin Interaction in the Regulation of Plant Meristem Development.(A) In CZ of shoot meristem, ARR7 and ARR15 act as integrative factors in auxin and cytokinin signaling pathways
